Relations of Homo sapiens MAP3K2 in PhosphoSitePlus, through Pathway Commons

MAP3K2 controls phosphorylation of CTNNB1 [PMID 16199882, 16476742, 17287208, 17494752, 18220336, 19276368 and 57 more]; IRF3 [PMID 19153595, 20511230, 22424773, 23685991, 24275658, 24719451 and 2 more]; STK38 [PMID 31690749].